iSDY_1059: Cysteine Metabolism
Organism: Shigella dysenteriae Sd197
14 reactions and 24 genes.

- Cys Gly + H2O => L-Cysteine + Glycine in the cytosol. Alanyl aminopeptidase (cys-gly) (EC 3.4.11.2, 3.4.13.18, 3.4.11.23, 3.4.11.1, 3.4.13.-), encoded by pepD [SDY_0480] or pepN [SDY_2325] or pepA [SDY_4284] or pepB [SDY_2719].
- L-Cysteine + H2O => Hydrogen sulfide + Ammonium + Pyruvate in the cytosol. Cysteine Desulfhydrase (EC 4.4.1.28, 4.4.1.8, 4.4.1.1), encoded by metC [SDY_3065].
- O-Acetyl-L-serine + Hydrogen sulfide => Acetate + L-Cysteine + H+ in the cytosol. Cysteine synthase (EC 2.5.1.47, 2.5.1.65), encoded by cysK [SDY_2611] or cysM [SDY_2617].
- D-Cysteine + H2O => Hydrogen sulfide + Ammonium + Pyruvate in the cytosol. D-cysteine desulfhydrase (EC 4.4.1.15), encoded by yedO [SDY_1098].
- 3-Sulfino-L-alanine + 2 H+ => L-Alanine + Sulfur dioxide in the cytosol. L-cysteine sulfinic acid desulfurase (EC 4.1.1.12, 4.4.1.1), encoded by SDY_3028.
- Hydrogen cyanide + Mercaptopyruvate => H+ + Pyruvate + Thiocyanate in the cytosol. 3-mercaptopyruvate sulfurtransferase (EC 2.8.1.2), encoded by sseA [SDY_2717].
- ATP + GTP + H2O + Sulfate => Adenosine 5'-phosphosulfate + GDP + Phosphate + Diphosphate in the cytosol. Sulfate adenyltransferase (EC 2.7.7.4), encoded by cysN [SDY_2950] and cysD [SDY_2951].
- Adenosine 5'-phosphosulfate + ATP => ADP + H+ + 3'-Phosphoadenylyl sulfate in the cytosol. Adenylyl-sulfate kinase (EC 2.7.1.25), encoded by cysC [SDY_2949].
- 3'-Phosphoadenylyl sulfate + Reduced thioredoxin => 2 H+ + Adenosine 3',5'-bisphosphate + Sulfite + Oxidized thioredoxin in the cytosol. Phosphoadenylyl-sulfate reductase (thioredoxin) (EC 1.8.4.8), encoded by (cysH [SDY_2964] and trxC [SDY_2825]) or (cysH [SDY_2964] and trxA [SDY_3968]).
- H2O + Adenosine 3',5'-bisphosphate => AMP + Phosphate in the cytosol. 3',5'-bisphosphate nucleotidase (EC 3.1.3.7, 3.1.3.97), encoded by cysQ [SDY_4385].
- 5 H+ + 3 NADPH + Sulfite => 3 H2O + Hydrogen sulfide + 3 NADP+ in the cytosol. Sulfite reductase (NADPH2) (EC 1.8.1.2), encoded by cysI [SDY_2965] and cysJ [SDY_2966].
- Glutaredoxin (reduced) + 3'-Phosphoadenylyl sulfate => Glutaredoxin (oxidized) + 2 H+ + Adenosine 3',5'-bisphosphate + Sulfite in the cytosol. Phosphoadenylyl-sulfate reductase (glutaredoxin) (EC 1.8.4.8), encoded by (cysH [SDY_2964] and grxA [SDY_0746]) or (cysH [SDY_2964] and grxB [SDY_2089]) or (cysH [SDY_2964] and ydhD [SDY_1880]) or (cysH [SDY_2964] and grxC [SDY_4043]).
- Acetyl-CoA + L-Serine <=> O-Acetyl-L-serine + CoA in the cytosol. Serine O-acetyltransferase (EC 2.3.1.30), encoded by cysE [SDY_4040].
- 2 Reduced glutathione + S-Sulfo-L-cysteine => L-Cysteine + Oxidized glutathione + H+ + Sulfite in the cytosol. S-sulfo-L-cysteine sulfite lyase, no gene assigned.

Genes: cysC, pepD, pepN, pepA, pepB, yedO, metC, cysK, cysM, SDY_3028, cysQ, sseA, cysH, trxC, trxA, grxA, grxB, ydhD, grxC, cysI, cysJ, cysN, cysD, cysE